Regulon: AcrR regulon
Organism: Escherichia coli K-12 MG1655
Source: RegulonDB 14.5
Regulator type: transcription factor
Targets: 15 genes (0 activated, 15 repressed, 0 both)
Site symmetry: inverted-repeat
Sequences: binding site in capitals, flanks in lower case
The "acriflavine resistance regulator," AcrR, regulates the expression of genes involved in multidrug transport and is classified in the nodulation-resistance division family . It also acts as a global repressor for the mar-sox-rob regulon . The crystal structure of AcrR shows that this protein is folded into nine α-helices distributed in two domains: the DNA-binding domain, which forms the typical helix-turn-helix in the N-terminal domain, and the ligand-binding domain, which forms a large internal cavity for multidrug binding in the C-terminal domain . Mutational analyses have been used to identify the critical role of some amino acids for AcrR activity, such as Glu-67 and Arg-45 . The activity of AcrR, which belongs to the TetR family, appears to be regulated by ligands such as rhodamine 6G, ethidium, and proflavin .
Encoded by: acrR
Also called: YbaH; AcrR
Active forms: AcrR, AcrR-3,6-diaminoacridine
Inactive forms: AcrR-ethidium bromide, AcrR-spermidine, AcrR-cadaverine, AcrR-putrescine, AcrR-rhodamine 6G, AcrR-ethidium
Effectors that activate it: 3,6-diaminoacridine
Effectors that inactivate it: ethidium bromide, spermidine, cadaverine, putrescine, rhodamine 6G, ethidium

Regulated transcription units and genes:
- marRAB (promoter marRp, sigma70): marR, DNA-binding transcriptional repressor MarR; marA, DNA-binding transcriptional dual regulator MarA; marB, multiple antibiotic resistance protein MarB
    repressor, site catcggtcaaTTCATTCATTtgacttatac at -40.5 from the transcription start; strong evidence (a person inferred or reviewed a computer inference of sequence function based on similarity to a consensus sequence.; binding of purified proteins; gene expression analysis). PMID 25176444
- soxR (promoter soxRp, sigma70): soxR, DNA-binding transcriptional dual regulator SoxR
    repressor, site ataattcctcAAGTTAACTTgaggtaaagc at 2.5 from the transcription start; strong evidence (a person inferred or reviewed a computer inference of sequence function based on similarity to a consensus sequence.; binding of purified proteins; gene expression analysis). PMID 25176444
- soxS (promoter soxSp, sigma70): soxS, DNA-binding transcriptional dual regulator SoxS
    repressor, site gctttacctcAAGTTAACTTgaggaattat at -25.5 from the transcription start; strong evidence (a person inferred or reviewed a computer inference of sequence function based on similarity to a consensus sequence.; binding of purified proteins; gene expression analysis). PMID 25176444
- flhDC (promoter flhDp, sigma70): flhD, DNA-binding transcriptional dual regulator FlhD; flhC, DNA-binding transcriptional dual regulator FlhC
    repressor, site gcccccctccGTTGTATGTGcgtgtagtga at -31.5 from the transcription start; weak evidence (a person inferred or reviewed a computer inference of sequence function based on similarity to a consensus sequence.; gene expression analysis). PMID 27558437
- micF (promoter micFp2, sigma38): micF, small regulatory RNA MicF
    repressor, site atttattaccGTCATTCATTTCTGAATGTCTGTTtacccctatt at 41.0 from the transcription start; weak evidence (automated inference based on similarity to consensus sequences). PMID 11321589
- puuA: puuA, glutamate-putrescine ligase
    repressor when bound to 3,6-diaminoacridine, site acatttagttTGCATACAGATTCGAATGGTGGTCattatatttt at -65.5 from the first gene; weak evidence (a person inferred or reviewed a computer inference of sequence function based on similarity to a consensus sequence.; electrophoretic mobility shift assay with purified protein evidence; high-throughput expression microarray evidence). PMID 27558437, 36416552
- mdtUJI: mdtU, protein MdtU; mdtJ, multidrug/spermidine efflux pump membrane subunit MdtJ; mdtI, multidrug/spermidine efflux pump membrane subunit MdtI
    repressor when bound to 3,6-diaminoacridine, site gaagcaacacTGCGGATAATTGTAATATTATGGAcaatttgttc at -7.5 from the first gene; weak evidence (a person inferred or reviewed a computer inference of sequence function based on similarity to a consensus sequence.; electrophoretic mobility shift assay with purified protein evidence; high-throughput expression microarray evidence). PMID 27558437, 36416552
    repressor when bound to 3,6-diaminoacridine, site aggacgttatTTTCTACATTTACCCATCTTCGTAcctcatccac at 36.5 from the first gene; weak evidence (a person inferred or reviewed a computer inference of sequence function based on similarity to a consensus sequence.; electrophoretic mobility shift assay with purified protein evidence; high-throughput expression microarray evidence). PMID 27558437, 36416552
- acrAB (promoter acrAp, sigma70): acrA, multidrug efflux pump membrane fusion lipoprotein AcrA; acrB, multidrug efflux pump RND permease AcrB
    repressor, site gcgttagattTACATACATTTGTGAATGTATGTAccatagcacg at -22.5 from the transcription start; confirmed evidence (automated inference based on similarity to consensus sequences; a person inferred or reviewed a computer inference of sequence function based on similarity to a consensus sequence.; binding of purified proteins; electrophoretic mobility shift assay with purified protein evidence; binding of cellular extracts; gene expression analysis; beta-galactosidase reporter gene assay evidence; high-throughput dna affinity purification (dap) sequencing). PMID 17644067, 25176444, 36416552, 8821940, 34824476, 11321589
- acrR (promoter acrRp, sigma70): acrR, DNA-binding transcriptional repressor AcrR
    repressor, site cgtgctatggTACATACATTCACAAATGTATGTAaatctaacgc at 22.5 from the transcription start; confirmed evidence (automated inference based on similarity to consensus sequences; a person inferred or reviewed a computer inference of sequence function based on similarity to a consensus sequence.; binding of purified proteins; electrophoretic mobility shift assay with purified protein evidence; binding of cellular extracts; gene expression analysis; high-throughput dna affinity purification (dap) sequencing). PMID 25176444, 8821940, 34824476, 11321589, 17644067, 36416552
- micF (promoter micFp1, sigma70): micF, small regulatory RNA MicF
    repressor, site atttattaccGTCATTCATTTCTGAATGTCTGTTtacccctatt at 41.0 from the transcription start; weak evidence (automated inference based on similarity to consensus sequences). PMID 11321589
